CellML model, repository ModelEngineering/ExplorerSB: Distribution of a Persistent Sodium Current Across theVentricular Wall in Guinea Pigs

Publication: PMID 11073887

This model has been curated and unit-checked and is known to run in COR and PCEnv. This variant is parameterised for the cardiac ENDOCARDIAL CELL.
ABSTRACT: A tetrodotoxin-sensitive persistent sodium current, IpNa, was found in guinea pig ventricular myocytes bywhole-cell patch clamping. This current was characterized in cells derived from the basal left ventricular subendocardium,midmyocardium, and subepicardium. Midmyocardial cells show a statistically significant (P,0.05) smaller IpNathan subendocardial and subepicardial myocytes. There was no significant difference in IpNa current density betweensubepicardial and subendocardial cells. Computer modeling studies support a role of this current in the dispersion ofaction potential duration across the ventricular wall."
The original paper reference is cited below:
Distribution of a persistent sodium current across the ventricular wall in guinea pigs, Bernhard F.A.S. Sakmann, Anthony J. Spindler, Simon M. Bryant, Klaus W. Linz and Denis Noble, 2000, Circulation Research, 87, (10), 910-914. PubMed ID: 11073887

Component membrane
  values: V = -89.1374 millivolt, R = 8314.47 joule per kilomole kelvin, T = 310 kelvin, F = 96485.3 coulomb per mole, Cm = 0.00012 microF, stim_start = 0.1 second, stim_end = 9 second, stim_period = 1 second, stim_duration = 0.003 second, stim_amplitude = -2 nanoA
  i_Stim = {stim_amplitude if time >= stim_start and time <= stim_end and time - stim_start - floor((time - stim_start) / stim_period) * stim_period <= stim_duration; otherwise 0}
  d(V)/dtime = (-1) / Cm * (i_Stim + i_K1 + i_to + i_Kr + i_Ks + i_NaK + i_Na + i_b_Na + i_p_Na + i_Ca_L_Na_cyt + i_Ca_L_Na_ds + i_NaCa_cyt + i_NaCa_ds + i_Ca_L_Ca_cyt + i_Ca_L_Ca_ds + i_Ca_L_K_cyt + i_Ca_L_K_ds + i_b_Ca)
Component reversal_potentials
  values: P_kna = 0.03
  E_Na = R * T / F * ln(Na_o / Na_i)
  E_K = R * T / F * ln(K_o / K_i)
  E_Ks = R * T / F * ln((K_o + P_kna * Na_o) / (K_i + P_kna * Na_i))
  E_Ca = 0.5 * R * T / F * ln(Ca_o / Ca_i)
  E_mh = R * T / F * ln((Na_o + 0.12 * K_o) / (Na_i + 0.12 * K_i))
Component time_independent_potassium_current
  values: K_mk1 = 10 millimolar, g_K1 = 0.2 microS
  i_K1 = g_K1 * K_o / (K_o + K_mk1) * (V - E_K) / (1 + exp((V - E_K - 10) * F * 1.5 / (R * T)))
Component rapid_delayed_rectifier_potassium_current
  g_Kr = Cm * 5.563 * sqrt(K_o / 5.4)
  i_Kr = g_Kr * xr * 1 / (1 + exp((V + 9) / 22.4)) * (V - E_K)
Component rapid_delayed_rectifier_potassium_current_xr_gate
  values: xr = 1.98e-05
  xr_inf = 1 / (1 + exp((-(V + 21.5)) / 7.5))
  tau_xr = 0.001 / (0.00138 * (V + 14.2) / (1 - exp((-0.123) * (V + 14.2))) + 0.00061 * (V + 38.9) / (exp(0.145 * (V + 38.9)) - 1))
  d(xr)/dtime = (xr_inf - xr) / tau_xr
Component slow_delayed_rectifier_potassium_current
  g_Ks = Cm * 17.5
  i_Ks = g_Ks * xs^2 * (V - E_Ks)
Component slow_delayed_rectifier_potassium_current_xs_gate
  values: xs = 0.0381477
  xs_inf = 1 / (1 + exp((-(V - 1.5)) / 16.7))
  tau_xs = 0.001 / (7.19e-05 * (V + 30) / (1 - exp((-0.148) * (V + 30))) + 0.000131 * (V + 30) / (exp(0.0687 * (V + 30)) - 1))
  d(xs)/dtime = (xs_inf - xs) / tau_xs
Component fast_sodium_current
  values: nachanneldensity = 1075 per microF, gnachannel = 20 microS
  g_Na = nachanneldensity * Cm * gnachannel * (1.26 / (1 + proton / (1000 * 2.5119e-06)) + 0.34) / 1.58
  i_Na = g_Na * m^3 * h * (V - E_mh)
Component fast_sodium_current_m_gate
  values: m = 0.0026891, delta_m = 1e-05 millivolt
  E0_m = V + 41
  alpha_m = {2000 if abs(E0_m) < delta_m; otherwise 200 * E0_m / (1 - exp((-0.1) * E0_m))}
  beta_m = 8000 * exp((-0.056) * (V + 66))
  d(m)/dtime = alpha_m * (1 - m) - beta_m * m
Component fast_sodium_current_h_gate
  values: h = 0.987311, proton = 3.98e-05
  shifth = 32.7 / (1 + proton / 1000 / 2.5119e-06) - 32.18
  alpha_h = 20 * exp((-0.125) * (V + 75 - shifth))
  beta_h = 2000 / (1 + 320 * exp((-0.1) * (V + 75 - shifth)))
  d(h)/dtime = alpha_h * (1 - h) - beta_h * h
Component persistent_sodium_current
  values: g_pna = 0.0045 microS
  i_p_Na = Cm * 1000000 * g_pna * (V - 51.0795) / (1 + exp((-(V + 56.5076)) / 6.6215)) / 1000
Component sodium_background_current
  values: g_bna = 0.0006 microS
  i_b_Na = g_bna * (V - E_Na)
Component L_type_Ca_channel
  values: P_Ca_L = 0.11 nanoA per millimolar, P_CaK = 0.002, P_CaNa = 0.01, Km_f2 = 100000 millimolar, Km_f2ds = 0.001 millimolar, R_decay = 20 per second, FrICa = 1
  i_Ca_L_Ca_cyt = (1 - FrICa) * 4 * P_Ca_L * d * f * f2 * (V - 50) * F / (R * T) / (1 - exp((-(V - 50)) * F * 2 / (R * T))) * (Ca_i * exp(100 * F / (R * T)) - Ca_o * exp((-(V - 50)) * F * 2 / (R * T)))
  i_Ca_L_K_cyt = (1 - FrICa) * P_CaK * P_Ca_L * d * f * f2 * (V - 50) * F / (R * T) / (1 - exp((-(V - 50)) * F / (R * T))) * (K_i * exp(50 * F / (R * T)) - K_o * exp((-(V - 50)) * F / (R * T)))
  i_Ca_L_Na_cyt = (1 - FrICa) * P_CaNa * P_Ca_L * d * f * f2 * (V - 50) * F / (R * T) / (1 - exp((-(V - 50)) * F / (R * T))) * (Na_i * exp(50 * F / (R * T)) - Na_o * exp((-(V - 50)) * F / (R * T)))
  i_Ca_L_Ca_ds = FrICa * 4 * P_Ca_L * d * f * f2ds * (V - 50) * F / (R * T) / (1 - exp((-(V - 50)) * F * 2 / (R * T))) * (Ca_i * exp(100 * F / (R * T)) - Ca_o * exp((-(V - 50)) * F * 2 / (R * T)))
  i_Ca_L_K_ds = FrICa * P_CaK * P_Ca_L * d * f * f2ds * (V - 50) * F / (R * T) / (1 - exp((-(V - 50)) * F / (R * T))) * (K_i * exp(50 * F / (R * T)) - K_o * exp((-(V - 50)) * F / (R * T)))
  i_Ca_L_Na_ds = FrICa * P_CaNa * P_Ca_L * d * f * f2ds * (V - 50) * F / (R * T) / (1 - exp((-(V - 50)) * F / (R * T))) * (Na_i * exp(50 * F / (R * T)) - Na_o * exp((-(V - 50)) * F / (R * T)))
  i_Ca_L = i_Ca_L_Ca_cyt + i_Ca_L_K_cyt + i_Ca_L_Na_cyt + i_Ca_L_Ca_ds + i_Ca_L_K_ds + i_Ca_L_Na_ds
Component L_type_Ca_channel_d_gate
  values: d = 0.000144, speed_d = 3
  E0_d = V + 24 - 5
  alpha_d = {120 if abs(E0_d) < 0.0001; otherwise 30 * E0_d / (1 - exp((-E0_d) / 7.2))}
  beta_d = {120 if abs(E0_d) < 0.0001; otherwise 12 * E0_d / (exp(E0_d / (2.5 * 7.2)) - 1)}
  d(d)/dtime = speed_d * (alpha_d * (1 - d) - beta_d * d)
Component L_type_Ca_channel_f_gate
  values: f = 0.999999, speed_f = 0.3, delta_f = 0.0001 millivolt
  E0_f = V + 34
  alpha_f = {25 if abs(E0_f) < delta_f; otherwise 6.25 * E0_f / (exp(E0_f / 5.1) - 1)}
  beta_f = 12 / (1 + exp((-1) * (V + 34) / 5.1))
  d(f)/dtime = speed_f * (alpha_f * (1 - f) - beta_f * f)
Component L_type_Ca_channel_f2_gate
  values: f2 = 0.254433
  d(f2)/dtime = 1 - 1 * (Ca_i / (Km_f2 + Ca_i) + f2)
Component L_type_Ca_channel_f2ds_gate
  values: f2ds = 0.929219
  d(f2ds)/dtime = R_decay * (1 - (Ca_ds / (Km_f2ds + Ca_ds) + f2ds))
Component calcium_background_current
  values: g_bca = 0.00025 microS
  i_b_Ca = g_bca * (V - E_Ca)
Component transient_outward_current
  values: g_to = 0.005 microS, g_tos = 0
  i_to = g_to * (g_tos + s * (1 - g_tos)) * r * (V - E_K)
Component transient_outward_current_s_gate
  values: s = 0.735236
  alpha_s = 0.033 * exp((-V) / 17)
  beta_s = 33 / (1 + exp((-0.125) * (V + 10)))
  d(s)/dtime = alpha_s * (1 - s) - beta_s * s
Component transient_outward_current_r_gate
  values: r = 0
  d(r)/dtime = 333 * (1 / (1 + exp((-(V + 4)) / 5)) - r)
Component sodium_potassium_pump
  values: i_NaK_max = 0.7 nanoA, K_mK = 1 millimolar, K_mNa = 40 millimolar
  i_NaK = i_NaK_max * K_o / (K_mK + K_o) * Na_i / (K_mNa + Na_i)
Component sodium_calcium_exchanger
  values: k_NaCa = 0.00012 nanoA, n_NaCa = 3, d_NaCa = 0, gamma = 0.5, FRiNaCa = 0.001
  i_NaCa_cyt = (1 - FRiNaCa) * k_NaCa * (exp(gamma * (n_NaCa - 2) * V * F / (R * T)) * Na_i^n_NaCa * Ca_o - exp((gamma - 1) * (n_NaCa - 2) * V * F / (R * T)) * Na_o^n_NaCa * Ca_i) / ((1 + d_NaCa * (Ca_i * Na_o^n_NaCa + Ca_o * Na_i^n_NaCa)) * (1 + Ca_i / 0.0069))
  i_NaCa_ds = FRiNaCa * k_NaCa * (exp(gamma * (n_NaCa - 2) * V * F / (R * T)) * Na_i^n_NaCa * Ca_o - exp((gamma - 1) * (n_NaCa - 2) * V * F / (R * T)) * Na_o^n_NaCa * Ca_ds) / ((1 + d_NaCa * (Ca_ds * Na_o^n_NaCa + Ca_o * Na_i^n_NaCa)) * (1 + Ca_ds / 0.0069))
  i_NaCa = i_NaCa_cyt + i_NaCa_ds
Component sarcoplasmic_reticulum_calcium_pump
  values: K_cyca = 0.0003 millimolar, K_xcs = 0.4, K_srca = 0.5 millimolar, alpha_up = 0.4 millimolar per second, beta_up = 0.03 millimolar per second
  K_1 = K_cyca * K_xcs / K_srca
  K_2 = Ca_i + Ca_up * K_1 + K_cyca * K_xcs + K_cyca
  i_up = Ca_i / K_2 * alpha_up - Ca_up * K_1 / K_2 * beta_up
Component calcium_translocation
  i_trans = 50 * (Ca_up - Ca_rel)
Component calcium_release
  values: K_leak_rate = 0.05 per second, K_m_rel = 250 per second, K_m_Ca_cyt = 0.0005 millimolar, K_m_Ca_ds = 0.01 millimolar, ActFrac = 0.0101647, ProdFrac = 0.958446
  VoltDep = exp(0.08 * (V - 40))
  CaiReg = Ca_i / (Ca_i + K_m_Ca_cyt)
  CadsReg = Ca_ds / (Ca_ds + K_m_Ca_ds)
  RegBindSite = CaiReg + (1 - CaiReg) * CadsReg
  ActRate = 0 * VoltDep + 500 * RegBindSite^2
  InactRate = 60 + 500 * RegBindSite^2
  SpeedRel = {5 if V < -50; otherwise 1}
  PrecFrac = 1 - ActFrac - ProdFrac
  d(ActFrac)/dtime = PrecFrac * SpeedRel * ActRate - ActFrac * SpeedRel * InactRate
  d(ProdFrac)/dtime = ActFrac * SpeedRel * InactRate - SpeedRel * 1 * ProdFrac
  i_rel = ((ActFrac / (ActFrac + 0.25))^2 * K_m_rel + K_leak_rate) * Ca_rel
Component extracellular_sodium_concentration
  values: Na_o = 140 millimolar
Component intracellular_sodium_concentration
  values: Na_i = 5.66337 millimolar
  d(Na_i)/dtime = (-1) / (1 * V_i * F) * (i_Na + i_p_Na + i_b_Na + 3 * i_NaK + 3 * i_NaCa_cyt + i_Ca_L_Na_cyt + i_Ca_L_Na_ds)
Component extracellular_calcium_concentration
  values: Ca_o = 2 millimolar
Component extracellular_potassium_concentration
  values: K_o = 4 millimolar
Component intracellular_potassium_concentration
  values: K_i = 138.796 millimolar
  d(K_i)/dtime = (-1) / (1 * V_i * F) * (i_K1 + i_Kr + i_Ks + i_Ca_L_K_cyt + i_Ca_L_K_ds + i_to - 2 * i_NaK)
Component intracellular_calcium_concentration
  values: Ca_i = 5.44e-05 millimolar, Ca_ds = 0.0018991 millimolar, Ca_up = 0.762502 millimolar, Ca_rel = 0.736809 millimolar, Ca_Calmod = 0.0018544 millimolar, Ca_Trop = 0.0012852 millimolar, Calmod = 0.02 millimolar, Trop = 0.05 millimolar, alpha_Calmod = 100000 per millimolar second, beta_Calmod = 50 per second, alpha_Trop = 100000 per millimolar second, beta_Trop = 200 per second, radius = 12 micrometre, length = 74 micrometre, V_ds_ratio = 0.1, V_rel_ratio = 0.1, V_e_ratio = 0.4, V_up_ratio = 0.01, Kdecay = 10 per second
  V_Cell = 3.14159 * (radius / 1000)^2 * length / 1000
  V_i_ratio = 1 - V_e_ratio - V_up_ratio - V_rel_ratio
  V_i = V_Cell * V_i_ratio
  d(Ca_i)/dtime = (-1) / (2 * 1 * V_i * F) * (i_Ca_L_Ca_cyt + i_b_Ca - 2 * i_NaCa_cyt - 2 * i_NaCa_ds) + Ca_ds * V_ds_ratio * Kdecay + i_rel * V_rel_ratio / V_i_ratio - d(Ca_Calmod)/dtime - d(Ca_Trop)/dtime - i_up
  d(Ca_ds)/dtime = (-1) * i_Ca_L_Ca_ds / (2 * 1 * V_ds_ratio * V_i * F) - Ca_ds * Kdecay
  d(Ca_up)/dtime = V_i_ratio / V_up_ratio * i_up - i_trans
  d(Ca_rel)/dtime = V_up_ratio / V_rel_ratio * i_trans - i_rel
  d(Ca_Calmod)/dtime = alpha_Calmod * Ca_i * (Calmod - Ca_Calmod) - beta_Calmod * Ca_Calmod
  d(Ca_Trop)/dtime = alpha_Trop * Ca_i * (Trop - Ca_Trop) - beta_Trop * Ca_Trop